Ortholog: outer membrane pore protein C
KEGG ortholog K09475
Symbol: ompC

Pathways
* beta-Lactam resistance (map01501)
* Two-component system (map02020)

Functional classification
* KEGG Orthology (KO) > Brite Hierarchies > Protein families: signaling and cellular processes > Transporters
* Transporters > Other transporters > Pores ion channels

Genes in model organisms
* Escherichia coli K-12 MG1655: ompC

Cross-references
* COG: COG3203
* TC: 1.B.1.1.3

References
* Nguyen TX et al. Phylogenetic analysis of general bacterial porins: a phylogenomic case study. J Mol Microbiol Biotechnol 11:291-301 (2006) doi:10.1159/000095631
* Sundara Baalaji N et al. Functional assay of Salmonella typhi OmpC using reconstituted large unilamellar vesicles: a general method for characterization of outer membrane proteins. Biochimie 88:1419-24 (2006) doi:10.1016/j.biochi.2006.05.010
* Gehring KB and Nikaido H. Existence and purification of porin heterotrimers of Escherichia coli K12 OmpC, OmpF, and PhoE proteins. J Biol Chem 264:2810-5 (1989) PMID:2464593
